Pathway: GMP biosynthesis
Organism: Ruminiclostridium cellulolyticum (strain ATCC 35319 / DSM 5812 / JCM 6584 / H10) (Clostridium cellulolyticum)

Class: Purine metabolism

Sub-pathway: GMP from XMP (L-Gln route)
Step 1 of 1: GMP synthase [glutamine-hydrolyzing], gene guaA (Ccel_2202), UniProt B8I4P0, EC 6.3.5.2
  XMP + L-glutamine + ATP + H2O = GMP + L-glutamate + AMP + diphosphate + 2 H(+) [RHEA:11680]
  Evidence for the pathway: by sequence model
